Reaction: H(+) (MNXM1) + dotriacontanal (MNXM51572) + NADPH (MNXM738702) = dotriacontan-1-ol (MNXM32769) + NADP(+) (MNXM5)
Mass and charge balanced.

The same reaction in each source database:
- ModelSEED: NADP + 1-dotriacontanol = NADPH + H+ + dotriacontanal

Names: alcohol dehydrogenase [NAD(P)+]; ALCOHOL-DEHYDROGENASE-NADP+-RXN.c.metaexp.CPD-7868_CPD-7881_NADP_NADPH; alcohol dehydrogenase [NAD(P)]; alcohol:NAD(P)+ oxidoreductase; aldehyde reductase (NADPH/NADH); retinal reductase; alcohol dehydrogenase [NAD(P)(+)]
EC numbers: 1.1.1.71 (alcohol dehydrogenase [NAD(P)(+)])
Source identifiers: ModelSEED rxn36101
MetaNetX MNXR181430
